E3 ubiquitin ligase: Ahr (aryl-hydrocarbon receptor)
Species: Mus musculus
Database: UbiBrowser, known E3 ligase substrates
Description: E3 family: Other

Substrates (2):
- Pparg (peroxisome proliferator activated receptor gamma): PMID 31653699
- Ripk1 (receptor (TNFRSF)-interacting serine-threonine kinase 1): AHR could ubiquitinate RIPK1, promote IAPs expression and inhibit NF-kappaB activation in NCM460 cells.; PMID 34015312
